Nalpha-benzyloxycarbonylleucine hydrolase
EC 3.5.1.64
Class: Hydrolases > Acting on carbon-nitrogen bonds, other than peptide bonds > In linear amides
Systematic name: Nalpha-benzyloxycarbonyl-L-leucine urethanehydrolase
Also called: benzyloxycarbonylleucine hydrolase; Nalpha-benzyloxycarbonyl amino acid urethane hydrolase IV; alpha-N-benzyloxycarbonyl-L-leucine urethanehydrolase

[Reaction]
Nalpha-benzyloxycarbonyl-L-leucine + H2O = benzyl alcohol + CO2 + L-leucine

[Reactions in KEGG]
N(alpha)-Benzyloxycarbonyl-L-leucine + H2O <=> Benzyl alcohol + CO2 + L-Leucine (R02552)

[Substrates]
Nalpha-benzyloxycarbonyl-L-leucine; H2O

[Products]
benzyl alcohol; CO2; L-leucine

[Comment]
Also acts on Nalpha-t-butoxycarbonyl-L-leucine, and, more slowly, on the corresponding derivatives of L-aspartate, L-methionine, L-glutamate and L-alanine. cf. EC 3.5.1.58 N-benzyloxycarbonylglycine hydrolase.

[History]
EC 3.5.1.64 created 1989

[References]
Matsumura E et al. A novel enzyme, Nalpha-benzyloxycarbonyl amino acid urethane hydrolase IV. Agric Biol Chem 49:3643-3645 (1985)
